Caption: Putative physiopatological mechanisms leading to COVID-19 after SARS-CoV-2 infection or possibly to mild adverse reactions following vaccination and treatment proposals. 1) Renin secreted, by the kidney, cleaves angiotensinogen, produced by liver, to form Ang I, 2) Ang I is converted to Ang II by pulmonary ACE zinc-metalloprotease. 3) Ang II binds to angiotensin type 1 receptors (AT1Rs) or it is transformed into Ang (1–7) by ACE2 zinc-metalloprotease (see 6). 4a) SARS-CoV-2 spikes of virions or 4b) of “vaccinated” cells bind to ACE2, inducing ADAM17-mediated ACE2 shedding, which is possibly driven by spike N-terminal domain binding/recruitment of ADAM17 close to ACE2. 5) ADAM17-regulated ectodomain shedding of ACE2 results in increased amount of soluble and active circulating ACE2 (sACE2). 6) sACE2 can transform both Ang I and Ang II into Ang (1–9) and Ang (1–7), respectively. 7) The excess of Ang 1–9 and Ang 1–7 signalling via the AT2Rs (7a) and MasRs (7b) can induce hypotension, anti-inflammatory (IL-10), antithrombotic or prothrombotic pathway activation. 8) Differently from vaccination, in susceptible subjects (expressing high baseline levels of sACE2 activity), the persistent activation of these pathways caused by viral expansion will, in turn, produce late compensatory responses that upregulate both renin and ACE expression, leading to an excess of Ang II. 9) The excess of Ang II through AT1R hyperactivation can cause thrombosis, hypertension, hypoxia, inflammation, IL-6, IL-1β and TNF-α, which establish positive feedback loops by inducing further ACE2 and ADAM17 upregulation (for further details, see the text). 10). In the grey bottom boxes, drugs inhibiting RAS enzymes that can potentially stop compensatory responses and/or positive feedback loops (depending on COVID-19 phase) are indicated (for further details, see the text). Receptor Blockers: AT1RBs, AT2RBs, MasRBs and enzymatic inhibitors: ACEIs, ACE2Is, ADAM17Is, are indicated. Dotted arrows indicate an enzymatic transformation, dashed arrows represent compensatory responses and positive feedback loops, and full arrows indicate releases in systemic circulation. Created in Biorender.com.
Paper: Which ones, when and why should renin-angiotensin system inhibitors work against COVID-19?. Mariele Montanari, et al. Adv Biol Regul. 2021 Aug;81:100820-100820. PMC8359569, F1
Pathway figure: Which ones, when and why should renin-angiotensin system inhibitors work against COVID-19?
